Pathway figure: Schematic pathway of tetrapyrrole biosynthesis in higher plants
Paper: Implication of chlorophyll biosynthesis on chloroplast-to-nucleus retrograde signaling. Eevi Rintamäki, et al. Plant Signal Behav. 2009 Jun;4(6):545-547. PMC2688308, F1

Caption: (A) Schematic pathway of tetrapyrrole biosynthesis in higher plants. The enzymes and gun mutants discussed in the text are marked in the pathway. Glu, glutamate; ALA, 5-aminolevulinic acid; Proto, protoporhyrin IX; MgProto, Mg-protoporhyrin; MgProtoME, Mg-protoporhyrin monomethyl ester; Pchlide, divinyl protochlorophyllide; HEMA1, glytamyl-tRNA reductase; MgCh, Mg-chelatase; MgMT, MgProto methyltransferase; Mg-Cy, Mg-protoporphyrin IX-monomethyl ester cyclase. (B) The tentative model for chloroplast retrograde signaling involving intermediates of chlorophyll biosynthesis. The porphyrin intermediates between protoporphyrin IX and protochlorophyllide may initiate the retrograde signal controlling the gene expression in nucleus. Alternatively, the intermediates may induce production of ROS that in turn activates the signaling cascade. For other details, see the text.
